Regulated entity: PLSCR3
Type: protein
Organism: Homo sapiens
Identifier: Q9NRY6
Protein name: Phospholipid scramblase 3

Curated causal relations that act on it:
1. PRKCD (Protein kinase C delta type) up-regulates PLSCR3 by phosphorylation at Thr21 (PPPPYPVtPGYPEPA).
  Evidence (PMID 16267027; Homo sapiens): Ad198-activated pkc-delta induces phosphorylation of mitochondrial pls3 at thr21;pls3 is a critical downstream effector of pkc-delta in ad198-induced apoptosis.